Data on one enzyme class from the literature (BRENDA) (part 1 of 5)
Reaction: ATP + H2O = ADP + phosphate
Natural substrates and products in Homo sapiens: ATP + H2O -> ADP + phosphate [Willison 2018, Roh 2016a, Balchin 2018, Gestaut 2019, Spillman 2017, Roh 2015, Roh 2016b, Knowlton 2018]; TRiC binds to and modulates cancer related proteins [Roh 2015]; chaperonin TRiC/CCT modulates the folding and activity of leukemogenic fusion oncoprotein AML1-ETO.A folding intermediate of AML1-ETO binds to TRiC directly, mainly through its beta-strand rich, DNA-binding domain (AML-(1-175)), with the assistance of HSP70. TRiC contributes to AML1-ETO proteostasis through specific interactions between the oncoprotein's DNA-binding domain. The interaction between AML1-ETO and TRiC is transient. HSP70 facilitates the direct association of AML1-ETO with TRiC [Roh 2016b]
Substrates and products in Homo sapiens: chaperonin TRiC/CCT recognizes fusion oncoprotein AML1-ETO through subunit-specific interactions. A folding intermediate of AML1-ETO's DNA-binding domain (AML1-175) forms a stable complex with apo-TRiC. TRiC can refold denatured AML1-175 (DBD) and restore its DNA binding activity in vitro. AML1-175 localizes to specific TRiC subunits, it binds to the apical domains of subunits CCT6 and 8 [Roh 2016a]; the hetero-oligomeric chaperonin of eukarya, TRiC, is required to fold the cytoskeletal protein actin. Actin fails to fold spontaneously even in the absence of aggregation but populates a kinetically trapped, conformationally dynamic state. Analysis of the unique features of TRiC directing the folding pathway of an obligate eukaryotic substrate, overview. Binding to TRiC stabilizes a native-like structure in actin. ATP binding induces an asymmetric TRiC intermediate and selective actin release. Substrate recognition mechanism by GroEL and TRiC, and folding mechanism of actin overview [Balchin 2018]; functional cooperation of TRiC and PFD in actin folding. In the absence of PFD, TRiC mediates actin folding with biphasic kinetics. Upon ATP addition, a burst of folding activity (about 4 min) is followed by a much slower and inefficient folding phase that extended up to 60 min. Following ATP addition, PFD enhances the yield of actin folding and disfavored actin aggregation. Substrate folding and PFD interactions, detailed overview. PFD is not merely capturing actin that is released from TRiC due to ATP cycling. Instead, it appears that transfer is mediated by a ternary TRiC-actin-PFD complex, from which actin partitions between TRiC and PFD. Dynamic TRiC-PFD interaction [Gestaut 2019]; reovirus sigma3 is a TRiC substrate [Knowlton 2018]
Cofactors in Homo sapiens: phosducin I [Willison 2018]; phosducin II [Willison 2018]; phosducin III [Willison 2018]; prefoldin (PFD, is required for protein substrate folding, PFD pivots around a conserved electrostatic interface with TRiC/CCT, PFD acts on TRiC/CCT-substrate complex to enhance the rate of the folding reaction. PFD alternates between an open latched conformation and a closed engaged conformation that aligns the PFD-TRiC substrate binding chambers. PFD can act after TRiC binds its substrates to enhance the rate and yield of the folding reaction, suppressing non-productive reaction cycles. Disrupting the TRiC-PFD interaction in vivo is strongly deleterious, leading to accumulation of amyloid aggregates) [Gestaut 2019]
Metals and ions in Homo sapiens: Mg2+ (required) [Willison 2018, Roh 2016a, Balchin 2018, Gestaut 2019, Spillman 2017, Roh 2015, Roh 2016b, Knowlton 2018]
Activators (+) in Homo sapiens: prefoldin (PFD, is required for protein substrate folding) [Balchin 2018]
KM in Homo sapiens: chaperonins are machines driven by cycles of ATP binding and hydrolysis, and they all show strong interring negative cooperativity, meaning that the rings are generally in alternative states. Binding cooperativity is positive when the presence of an already bound ligand enhances the binding of another to the macromolecule. Within the CCT rings, there is weak positive cooperativity which may be concerted or sequential, and this aspect of the cooperativity effect is very difficult to distinguish kinetically using Hill coefficients of ATPase kinetics [Willison 2018]
Function in Homo sapiens: evolution (co-evolution of CCT and the eukaryotic cytoskeleton, overview) [Willison 2018]; malfunction (mutations of subunit CCT5 are involved in sensory neuropathy. Mutation H147R of subunit CCT5 is involved in hereditary sensory neuropathies that show degeneration of the fibres in the sensory periphery neurons) [Willison 2018]; metabolism (CCT-actin system, overview) [Willison 2018]; structure and evolution of eukaryotic chaperonin-containing TCP-1 and its mechanism that folds actin into a protein spring, overview [Willison 2018]; physiological function (subunits CCT2 and CCT7 interact with tumour suppressors p53 and VHL, respectively. The enzyme is involved in breast cancer signaling via STAT3, and in apoptosis via CCT2 and PDC5, or BAG3. Subunit CCT8 interacts with AML-ETO in leukemia. Subunits CCT2, 3, and 8 are involved in mRNA overexpression in cancer cells. Subunit CCT7 is involved in fibroblast motility. Subunits CCT2, 5, and 7 are required for autophagy. The CCT complex is involved in disassembly of the mitotic checkpoint, artherosclerosis, and cell survival, and in several other cellular processes, overview) [Willison 2018]; eight distinct subunits are uniquely organized, providing a favorable folding cavity for specific client proteins such as tubulin and actin. Because of its heterogeneous subunit composition, CCT complex has polarized inner faces, which may underlie an essential part of its chaperonin function. Molecular organization of the eukaryote chaperonin known as CCT/TRiC complex, overview. Dynamics-based structural profiling of asymmetrically oriented chaperonin function [Araki 2016]; while AML1-175 is folded by TRiC to achieve its native function, ATP hydrolysis does not suffice to trigger its release from the chaperonin [Roh 2016a]; physiological function (the essential mammalian cytosolic chaperonin TRiC (T-complex polypeptide-1 ring complex, also known as CCT or chaperonin containing TCP1) is an ATPase with an intricate architecture, which allows it to fold many essential proteins. TRiC substrates include cell cycle regulators, signaling proteins, and cytoskeletal components. TRiC has been suggested to play a critical role in cancer cell development by modulating the folding and activity of client proteins involved in oncogenesis, such as the tumor suppressor proteins Von Hippel-Lindau (VHL) and p53, as well as the oncogenic protein STAT3 and AML1-ETO. AML1-ETO is the translational product of a chimeric gene created by the stable chromosome translocation. It causes acute myeloid leukemia (AML) by dysregulating the expression of genes critical for myeloid cell development and differentiation and has been reported to bind multiple subunits of the mammalian cytosolic chaperonin TRiC (or CCT), primarily through its DNA binding domain (AML1-175). Through these interactions, TRiC plays an important role in the synthesis, folding, and activity of AML1-ETO. The structure reveals that AML1-175 associates directly with a specific subset of TRiC subunits in the open conformation. The mammalian cytosolic chaperonin TRiC (or CCT) modulates the synthesis, folding and activity of AML1-ETO by direct association, primarily through its DNA-binding domain (AML1-175), and that HSP70 promotes this interaction. AML1-ETO relies on the molecular chaperone network to fold and function properly) [Roh 2016a]
Function in Homo sapiens: metabolism (pathway of actin folding directed by the eukaryotic chaperonin TRiC, overview) [Balchin 2018]; conformational dynamics of native and chaperonin-bound actin by equilibrium hydrogen/deuterium exchange-mass spectrometry, overview [Balchin 2018]; physiological function (The hetero-oligomeric chaperonin of eukarya, TRiC, is required to fold the cytoskeletal protein actin. The eukaryotic chaperone complex TRiC, but not the simpler bacterial chaperonin system, GroEL/GroES, is able to induce the proper folding of actin. Actin fails to fold spontaneously, strictly requiring TRiC chaperonin for folding. Actin binding to TRiC specifies a unique topology for productive folding. ATP binding induces an asymmetric TRiC intermediate and selective actin release. Stepwise folding on and inside TRiC allows actin to access the native state) [Balchin 2018]; malfunction (disrupting the TRiC-PFD interaction in vivo is strongly deleterious, leading to accumulation of amyloid aggregates) [Gestaut 2019]; physiological function (direct interactions between two chaperonins allow them to feed folding substrates bi-directionally between active sites, preventing aggregation and promoting proteostasis. The essential ring-shaped chaperonin TRiC/CCT cooperates with the chaperone prefoldin/GIMc (PFD). These hetero-oligomeric chaperones associate in a defined architecture, through a conserved interface of electrostatic contacts that serves as a pivot point for a TRiC-PFD conformational cycle. PFD pivots around a conserved electrostatic interface with TRiC/CCT PFD acts on TRiC/CCT-substrate complex to enhance the rate of the folding reaction, overview. The suprachaperone assembly formed by PFD and TRiC is essential to prevent toxic conformations and ensure effective cellular proteostasis) [Gestaut 2019]; malfunction (knockdown of the PfTRiC-theta subunit is lethal, the lethality is not due to a change in protein export into the host red blood cell (RBC) compartment) [Spillman 2017]; human TRiC subunits interact with each other, but do not interact with export related parasite proteins from Plasmodium falciparum in extracts from trophozoite-stage infected red blood cells [Spillman 2017]; physiological function (the malaria parasite exports numerous proteins into its host red blood cell (RBC). Proteins are first routed through the secretory system, into the parasitophorous vacuole (PV), a membranous compartment enclosing the parasite. Proteins are then translocated across the PV membrane in a process requiring ATP and unfolding. Once in the RBC compartment the exported proteins are then refolded and further trafficked to their final localizations. Chaperones are important in the unfolding and refolding processes. The parasite TRiC chaperonin complex is exported, and is involved in trafficking of exported effectors. Essential role for PfTRiC within the parasite compartment) [Spillman 2017]
Function in Homo sapiens: malfunction (RNAi-mediated knockdown targeting CCT2 inhibits growth and colony formation of SUM-52 breast cancer cells) [Guest 2015]; metabolism (the TCP1 subunit of TRiC is regulated by FGFR2, necessary for proliferation of breast cancer cells and associated with poor overall survival of breast cancer patients. FGFR2 signals through PI3K and Akt to regulate TCP1 expression, this signaling does not require mTOR activity) [Guest 2015]; physiological function (TRiC is a multi-protein chaperone complex that functions to assist polypeptides in achieving a functional three-dimensional configuration. It has an essential role in folding the highly abundant cytoskeletal proteins actin and tubulin The TCP1 and CCT2 genes both encode for components of a multi-protein chaperone complex in the cell known as the TCP1 containing ring complex (TRiC). The TRiC subunits TCP1 and CCT2, and potentially the entire TRiC complex, play a role in breast cancer. TCP1 and CCT2 are recurrently altered in breast cancer and necessary for growth/survival of breast cancer cells in vitro, they are determinants of overall survival in breast cancer patients. Expression of TCP1 is regulated by driver oncogene activation of PI3K signaling in breast cancer. Role for CCT2 in cell cycle progression. The TCP1 subunit of TRiC is both regulated by FGFR2 and necessary for cell growth in SUM-52 cells. the TCP1 subunit of TRiC is regulated by FGFR2, necessary for proliferation of breast cancer cells and associated with poor overall survival of breast cancer patients) [Guest 2015]; evolution (the eukaryotic chaperonin family includes the type I chaperonin, HSP60, and the type II hetero-oligomeric chaperonin, TRiC (T-complex protein-1 ring complex, also known as CCT). Chaperones often function as large protein complexes that include other proteins called co-chaperones) [Roh 2015]; malfunction (knockdown of TRiC in HEPG2 cells reduces their sensitivity to interleukin-6 induced STAT3 activation) [Roh 2015]; metabolism (chaperone network involving HSP70, HSP90, and TRiC, overview) [Roh 2015]; individual subunits of TRiC have been shown to have protein-folding capacity [Roh 2015]; physiological function (chaperonins are essential for cell survival as they protect against proteotoxic stress that may lead to protein misfolding and aggregation. Chaperonin TRiC (T-complex protein-1 ring complex, also known as CCT) is involved in the development and progression of cancer mediated through its critical interactions with oncogenic clients, it modulates growth deregulation, apoptosis, and genome instability in cancer cells. Type II chaperonin TRiC/CCT contributes to oncogenesis. TRiC assists productive folding of substrate proteins by undergoing conformational changes that are ATP-dependent. Interaction of TRiC with p53 promotes the protein folding and activity of p53, a tumor suppressor protein that plays a critical role in preventing malignant cancer cell development. p53 primarily functions as a transcription factor that modulates the expression of a variety of genes involved in cellular responses such as cell-cycle arrest and apoptosis. Contribution of TRiC to mutant p53-mediated oncogenesis is not as straightforward as it is for STAT3. TRiC contributes to STAT protein folding and function, STAT3 requires TRiC for folding and proper functioning. TRiC plays a critical role in the regulation of cell cycle progression and modulates cell cycle regulatory proteins. HSP70 and TRiC appear to function sequentially in the Von Hippel-Lindau protein (VHL) folding pathway, with loss of HSP70 function blocking association with TRiC and loss of TRiC function having no effect on HSP70 association. TRiC subunits, CCT2 and CCT1, are essential for survival and proliferation of breast cancer. Chaperonin TRiC works as an assembly station for the tumor suppressor protein, VHL (Von Hippel-Lindau), mechanism, overview. TRiC chaperonin contributes to carcinogenesis through its contribution to STAT3 signaling) [Roh 2015]
Function in Homo sapiens: physiological function (chaperonin TRiC/CCT modulates the folding and activity of leukemogenic fusion oncoprotein AML1-ETO. AML1-ETO is the most common fusion oncoprotein causing acute myeloid leukemia (AML), a disease with a 5-year survival rate of only 24%. AML1-ETO functions as a rogue transcription factor, altering the expression of genes critical for myeloid cell development and differentiation. The biosynthesis and folding of the AML1-ETO protein is facilitated by interaction with the essential eukaryotic chaperonin TRiC (or CCT)) [Roh 2016b]; malfunction (RNAi knockdown of each TRiC subunit substantially reduces the levels of intracellular reovirus proteins, providing evidence that TRiC is required for the production or stabilization of viral polypeptides) [Knowlton 2018]; TRiC redistributes to sites of viral replication. The TRiC chaperonin forms a complex with the reovirus sigma3 outer-capsid protein through an ATP-dependent mechanism [Knowlton 2018]; physiological function (the eukaryotic TRiC chaperonin controls reovirus replication through outer-capsid folding, TRiC (also called CCT) is a cellular factor required for late events in the replication of mammalian reovirus. TRiC is essential for reovirus replication. TRiC forms a complex with the reovirus sigma3 outer-capsid protein and folds sigma3 into its into a native, assembly-competent conformation. TRiC renders sigma3 into a conformation that can assemble onto mature particles, which is a critical step in viral assembly, determination of a dynamic pathway for the efficient folding of viral capsid components mediated by the TRiC chaperonin, overview. Six of the eight subunits of the TRiC chaperonin (CCT1, CCT2, CCT3, CCT4, CCT5, and CCT8) are implicated in viral replication, siRNA mutational analysis, overview) [Knowlton 2018]
Expression in Homo sapiens: down-regulated (role of AKT in regulating TCP1 downstream of FGFR2, Akt inhibition results in downregulation of TCP1 protein as well as reduced levels of Akt and RPS6 phosphorylation) [Guest 2015]; up-regulated (the TCP1 subunit of TRiC is regulated by fibroblast growth factor receptor 2 (FGFR2), the induction of TCP1 by FGFR2 is inhibited by PD173074, i.e. N-[2-[[4-(diethylamino)butyl]amino-6-(3,5-dimethoxyphenyl)pyrido[2,3-d]pyrimidin-7-yl]-N'-(1,1-dimethylethyl)urea], an ATP-competitive inhibitor. FGFR2 signals through PI3K and Akt to regulate TCP1 expression) [Guest 2015]
Localisation in Homo sapiens: cytosol [Willison 2018, Roh 2016a]; cytoskeleton (upon heat stress, human TRiC-alpha translocates from the cytosolic fraction and associates with the cytoskeleton) [Spillman 2017]; cytosol (chaperonin TRiC forms an heterohexadecameric complex in the red blood cell (RBC) cytosol. The stress of parasite infection may lead to translocation of human TRiC subunits from the soluble to insoluble fraction. But the human TRiC-beta and -delta subunits remain in the soluble cytosolic fraction in iRBC. Human TRiC subunits alpha and delta are present in the cytosol of RBC, and this localization is unchanged upon parasite infection) [Spillman 2017]
Source tissue in Homo sapiens: HeLa cell [Roh 2016a, Roh 2015, Roh 2016b]; erythrocyte [Spillman 2017]; breast cancer cell [Guest 2015]; MCF-10A cell [Guest 2015]; SUM-52PE cell [Guest 2015]; Hep-G2 cell [Roh 2015]; Hs-578T cell [Roh 2015]; HEK-293 cell [Roh 2016b]; TRiC co-precipitated with recombinantly expressed FLAG-tagged AML1-ETO in HEK-293 cells, along with HSP70 and HSP90, while actin is not detected. AML1-ETO induction does not affect cell viability, nor does it change the levels of actin, HSP70, HSP90, or TRiC proteins [Roh 2016b]; brain microvascular endothelial cell (HBMEC) [Knowlton 2018]; Caco-2 cell [Knowlton 2018]; HEK-293T cell [Knowlton 2018]; U2-OS cell [Knowlton 2018]
Variants in Homo sapiens: H147R (naturally occuring mutation of subunit CCT5) [Willison 2018]; RNAi based gene knockout via shRNA expressing lentivirus constructs. Analysis of overexpressed genes playing a role in mediating the growth and survival of SUM-52 breast cancer cells via large-scale RNAi-based growth and viability screen, overview. RNAi-mediated knockdown targeting CCT2 inhibits growth and colony formation of SUM-52 breast cancer cells. Knocking downTCP1 has a cell-type-specific effect on cell growth and colony forming capacity in SUM-52 cells [Guest 2015]
Subunits in Homo sapiens: heterohexadecamer [Willison 2018]; both subunits CCT4 and CCT5 can be assembled into homomeric hexadecamers which allow them to be studied individually in the context of an assembled ring system [Willison 2018]; octamer (molecular organization of the eukaryote chaperonin known as CCT/TRiC complex, overview. Analysis of closed and open states of CCT complex, using molecular dynamics. The inter-subunit interaction energies are asymmetrically distributed and are remodeled during conformational changes of CCT complex. Exploration of redox related characteristics indicate changes in inner surface properties, including electrostatic potential, pKa and exposure of inner cysteine thiol groups, between the closed and open states) [Araki 2016]; octamer (subunits CCT-alpha, CCT-beta, CCT-gamma, CCT-delta, CCT-epsilon, CCT-zeta-1, CCT-eta, and CCT-theta encoded by genes CCT1-8) [Roh 2016a]; octamer [Balchin 2018, Gestaut 2019]; heterohexadecamer (chaperonin TRiC forms an oligomeric complex in the malaria parasite cytosol. TRiC is a class II chaperonin, which typically forms a high molecular weight heterohexadecamer, comprised of two eight-membered rings) [Spillman 2017]; heterohexadecamer (TRiC is a double-ringed structure composed of eight homologous but distinct subunits (CCT1-8)) [Roh 2015]; monomeric subunit CCT1 has a molecular weight of about 60 kDa [Roh 2016b]
pH optimum in Homo sapiens: 7.5 (assay at) [Roh 2016a]; 8 (assay at) [Roh 2016b]
Temperature optimum in Homo sapiens: 37 °C (assay at) [Roh 2016a, Roh 2016b]
Crystal structure in Homo sapiens: cryo-specimen preparation of AML-1-ETO DNA-binding domain (AML1-175), with TRiC and Hsp70, and cryo-EM imaging, three-dimensional cryo-EM map reconstruction, modelling, method, overview. TRiC can refold denatured AML1-175 (DBD) and restore its DNA binding activity in vitro. Reconstructed the TRiC-AML1-175 complex forms in the presence of Ni2+-gold nanoparticles capable of binding to the His-tag on AML1-175. Ni-affinity nanogold particles reveal the location of AML1-175 on TRiC [Roh 2016a]; structure analysis of the open conformation of the mammalian chaperonin CCT in complex with tubulin, overview [Roh 2015]
Cloning in Homo sapiens: genes CCT1-8, recombinant expression of GFP-tagged subunits CCT-alpha, CCT-beta, CCT-gamma, CCT-delta, CCT-epsilon, CCT-zeta-1, CCT-eta, and CCT-theta in insect cells, method overview. Examination if recombinant hTRiC and or hTRiC-GFP are assembled into the correct and evolutionarily conserved subunit arrangement using disuccinimidyl suberate (DSS) XL-MS [Gestaut 2019]
Purification in Homo sapiens: native enzyme is purified from HeLa cells by a process including anion exchange chromatography and gel filtration [Roh 2016a]; native enzyme from HeLa cells by anion exchange chromatography and gel filtration [Roh 2016b]
Renaturation in Homo sapiens: TRiC can refold denatured AML1-175 (DBD) and restore its DNA binding activity in vitro. The reconstructed the TRiC-AML1-175 complex is formed in the presence of Ni2+-gold nanoparticles capable of binding to the His-tag on AML1-175. While AML1-175 is folded by TRiC to achieve its native function, ATP hydrolysis does not suffice to trigger its release from the chaperonin [Roh 2016a]
Application in Homo sapiens: medicine (subunit CCT2 is a chemotherapeutic target in uterine cancer) [Willison 2018]; drug development (the enzyme is a target for the specific treatments of AML1-ETO-positive leukemia. AML1-ETO suppression by small interfering RNAs (siRNAs) supports normal myeloid differentiation of t(8,21)-positive leukemic cells which highlights AML1-ETO as a major clinical target to treat AML. Inhibition of HSP70/90, two major proteostasis regulators, has shown antileukemic effects in AML1-ETO positive cells. Moreover, the mammalian cytosolic chaperonin TRiC (or CCT) modulates the synthesis, folding and activity of AML1-ETO by direct association, primarily through its DNA-binding domain (AML1-175), and that HSP70 promotes this interaction) [Roh 2016a]; medicine (TRiC is a therapeutic target in breast cancer) [Guest 2015]; drug development (development of small-molecule inhibitors of TRiC as potential antiviral therapeutics) [Knowlton 2018]
Natural substrates and products in Methanococcus maripaludis: ATP + H2O -> ADP + phosphate [Skjaerven 2015, Lopez 2015, Shah 2016]
Substrates and products in Methanococcus maripaludis: ATP + H2O -> ADP + phosphate (nucleotide binding structure and conformational changes, overview) [Lopez 2015]; ATP + H2O -> ADP + phosphate [Shah 2016]
Metals and ions in Methanococcus maripaludis: Mg2+ (required) [Skjaerven 2015, Lopez 2015]; Mg2+ required [Shah 2016]
Function in Methanococcus maripaludis: evolution (the chaperonins of group II in the cytosol of archaea and eukaryotic cells share the three-domain subunit topology and cylindrical architecture with the group I chaperonins, EC 3.6.4.9, but function without a GroES-like cofactor) [Skjaerven 2015]; group II chaperonins generally contain eight subunits per ring and have a tendency to heterooligomer formation. TRiC contains eight paralogous subunits per ring assembled in a defined order [Skjaerven 2015]; physiological function (chaperonins are essential for protein folding in all domains of life. They stand out among ATP-dependent chaperones in that they form large 800-1000 kDa double-ring complexes with an internal chamber in each ring. Their basic function is to provide a nano-cage for the folding of single protein molecules to occur in isolation, unimpaired by aggregation) [Skjaerven 2015]; evolution (the enzyme belongs to the archetypal group II chaperonins. Group II chaperonins are found in archaea and the eukaryotic cytosol. They consist of two stacked rings, each composed of eight 50- to 60-kDa subunits, but do not have an obligate co-chaperone in the same manner as the group I chaperonins. Rather, they contain a built-in lid that closes the folding chamber and are thus competent to fold substrates in vitro without the assistance of accessory proteins. Group II chaperonins appear to be at the heart of a complex network of co-chaperones. The eukaryotic group II chaperonin, i.e. TRiC/CCT, differs from its simpler archaeal homologues in that it is composed of eight paralogous subunits, while in eukaryotic chaperonin, TRiC/CCT, each ring contains eight distinct, paralogous subunits occupying fixed positions in the complex) [Lopez 2015]; enzyme structure and architecture comparisons and modeling, structure-function analysis of group II chaperonins, ATP-driven conformational cycle of the group II chaperonin, overview [Lopez 2015]; malfunction the wild-type organism shows reduced growth under GroES/GroEL-limiting conditions. Cells are transformed with plasmids expressing Mm-cpn, Mm-cpn-M223I, and Mm-cpn-K216E and grown at 26°C, 30°C, and 37°C in the presence of sucrose. Apart from the positive control, growth is observed only for cells expressing the mutant Mm-cpn-K216E. These cells show distinct visible colonies after 3 days at 26°C and 30°C in numbers comparable to those observed for cells expressing GroEL. Cells expressing Mm-cpn-K216E also form visible colonies at 37°C after 5 days. Loss of ATPase activity by mutation D386A severely affects the complementing ability of the wild-type and mutant Mm-cpn proteins [Shah 2016]
Function in Methanococcus maripaludis: ATP hydrolysis is important to attain the closed conformation of the enzyme [Shah 2016]
Localisation in Methanococcus maripaludis: cytosol [Skjaerven 2015, Lopez 2015]
Source tissue in Methanococcus maripaludis: the optimum growth temperature of the parent organism is 35-40°C [Shah 2016]
Variants in Methanococcus maripaludis: G160S (the TRiC-like mutant G160S of MmCpn has a drastically slower rate of ATP hydrolysis, roughly equivalent to the steady-state hydrolysis of eukaryotic TRiC) [Lopez 2015]; D386A site-directed mutagenesis, introduction of D386A into Mm-cpn significantly reduces its ability to complement for loss of GroES and GroEL, loss of ATPase activity severely affects the complementing ability of the wild-type and mutant Mm-cpn proteins [Shah 2016]; K216A site-directed mutagenesis, the mutant enzyme moderately complements the GroEL-deletion mutant Escherichia coli strain TAB21 [Shah 2016]; K216C site-directed mutagenesis, the mutant enzyme complements the GroEL-deletion mutant Escherichia coli strain TAB21 well [Shah 2016]; K216D site-directed mutagenesis, the mutant enzyme complements the GroEL-deletion mutant Escherichia coli strain TAB21 well [Shah 2016]; K216E random mutagenesis, growth for the mutants is clearly faster than for wild-type Mm-cpn organisms under GroES/GroEL-limiting conditions, improved phenotype in Escherichia coli under GroEL- and GroES-depleting conditions. The mutant can effectively hydrolyze ATP [Shah 2016]; K216E/D386A site-directed mutagenesis, introduction of D386A into Mm-cpn significantly reduces its ability to complement for loss of GroES and GroEL, loss of ATPase activity severely affects the complementing ability of the wild-type and mutant Mm-cpn proteins [Shah 2016]; K216F site-directed mutagenesis, the mutant enzyme moderately complements the GroEL-deletion mutant Escherichia coli strain TAB21 [Shah 2016]; K216G site-directed mutagenesis, the mutant enzyme complements the GroEL-deletion mutant Escherichia coli strain TAB21 well [Shah 2016]; K216L site-directed mutagenesis, the mutant enzyme moderately complements the GroEL-deletion mutant Escherichia coli strain TAB21 [Shah 2016]; K216P site-directed mutagenesis, the mutant enzyme moderately complements the GroEL-deletion mutant Escherichia coli strain TAB21 [Shah 2016]; K216Q site-directed mutagenesis, the mutant enzyme complements the GroEL-deletion mutant Escherichia coli strain TAB21 well [Shah 2016]; K216R site-directed mutagenesis, the mutant enzyme slightly complements the GroEL-deletion mutant Escherichia coli strain TAB21 [Shah 2016]; K216S site-directed mutagenesis, the mutant enzyme complements the GroEL-deletion mutant Escherichia coli strain TAB21 well [Shah 2016]; K216T site-directed mutagenesis, the mutant enzyme moderately complements the GroEL-deletion mutant Escherichia coli strain TAB21 [Shah 2016]
Variants in Methanococcus maripaludis: K216V site-directed mutagenesis, the mutant enzyme complements the GroEL-deletion mutant Escherichia coli strain TAB21 well [Shah 2016]; K216Y site-directed mutagenesis, the mutant enzyme moderately complements the GroEL-deletion mutant Escherichia coli strain TAB21 [Shah 2016]; M223E site-directed mutagenesis, the mutant enzyme complements the GroEL-deletion mutant Escherichia coli strain TAB21 well [Shah 2016]; M223F site-directed mutagenesis, the mutant enzyme complements the GroEL-deletion mutant Escherichia coli strain TAB21 well [Shah 2016]; M223G site-directed mutagenesis, the mutant enzyme complements the GroEL-deletion mutant Escherichia coli strain TAB21 well [Shah 2016]; M223I random mutagenesis, growth for the mutants is clearly faster than for wild-type Mm-cpn organisms under GroES/GroEL-limiting conditions, improved phenotype in Escherichia coli under GroEL- and GroES-depleting conditions. The mutant can effectively hydrolyze ATP [Shah 2016]; M223I site-directed mutagenesis, the mutant enzyme complements the GroEL-deletion mutant Escherichia coli strain TAB21 well [Shah 2016]; M223I/D386A site-directed mutagenesis, introduction of D386A into Mm-cpn significantly reduces its ability to complement for loss of GroES and GroEL, loss of ATPase activity severely affects the complementing ability of the wild-type and mutant Mm-cpn proteins [Shah 2016]; M223L site-directed mutagenesis, the mutant enzyme complements the GroEL-deletion mutant Escherichia coli strain TAB21 well [Shah 2016]; M223R site-directed mutagenesis, the mutant enzyme complements the GroEL-deletion mutant Escherichia coli strain TAB21 well [Shah 2016]; M223S site-directed mutagenesis, the mutant enzyme complements the GroEL-deletion mutant Escherichia coli strain TAB21 well [Shah 2016]; M223V site-directed mutagenesis, the mutant enzyme complements the GroEL-deletion mutant Escherichia coli strain TAB21 well [Shah 2016]; M223W site-directed mutagenesis, the mutant enzyme complements the GroEL-deletion mutant Escherichia coli strain TAB21 well [Shah 2016]; M223Y site-directed mutagenesis, the mutant enzyme complements the GroEL-deletion mutant Escherichia coli strain TAB21 well [Shah 2016]; summary of the functional growth analysis of Escherichia coli TAB21 cells expressing diverse Mm-cpn-M223 and Mm-cpn-K216 mutants at 30°C, overview. The Mm-cpn-K216E and Mm-cpn-M223I mutants act as genuine chaperonins and must complete an ATP-dependent chaperonin cycle to function in Escherichia coli [Shah 2016]
Subunits in Methanococcus maripaludis: homooligomer [Skjaerven 2015]; More Mm-cpn is homooligomeric [Shah 2016]
Molecular weight in Methanococcus maripaludis: 900000 about, Mm-cpn protein complex, gel filtration and native PAGE [Shah 2016]
Temperature optimum in Methanococcus maripaludis: 37 ATPase assay at [Shah 2016]
Crystal structure in Methanococcus maripaludis: crystal structure analysis, PDB ID 3KFK [Skjaerven 2015]; crystal structure analysis, PDB IDs 3IYF and 3LOS, enzyme in open and closed state conformation [Lopez 2015]

Enzyme: EC 3.6.4.B10: chaperonin ATPase (protein-folding, protecting from aggregation, protein stabilizing).
Class: Hydrolases > Acting on acid anhydrides > Acting on acid anhydrides to facilitate cellular and subcellular movement
Synonyms: alpha/beta-thermosome, ApCpnB, CCT, chaperonin B, chaperonin containing TCP-1, chaperonin TRiC, cPKA, CpkB, eukaryotic group II chaperonin, group II chaperonin, MmCpn, PfCPN, PhCPN, protein P45, TCP1 ring complex, thermosome, TKS1-CPN, TriC, TRiC/CCT
BRENDA pathways: oxidative phosphorylation
KEGG pathways: Biosynthesis of secondary metabolites; Purine metabolism; Pyrimidine metabolism
MetaCyc pathways: ATP biosynthesis; UTP and CTP dephosphorylation I; pyrimidine deoxyribonucleotides biosynthesis from CTP; pyrimidine deoxyribonucleotides de novo biosynthesis I; pyrimidine deoxyribonucleotides de novo biosynthesis III; pyrimidine deoxyribonucleotides de novo biosynthesis IV
Protein in Homo sapiens: TCP1 (P17987), CCT2 (P78371), CCT3 (P49368), CCT4 (P50991), CCT5 (P48643), CCT6A (P40227), CCT7 (Q99832), CCT8 (P50990) (genes CCT1-8 encoding subunits CCT-alpha, CCT-beta, CCT-gamma, CCT-delta, CCT-epsilon, CCT-zeta-1, CCT-eta, and CCT-theta) [Willison 2018, Araki 2016, Roh 2016a, Balchin 2018, Gestaut 2019, Spillman 2017, Guest 2015, Roh 2015, Roh 2016b, Knowlton 2018]
Names used in Homo sapiens: CCT [Willison 2018, Roh 2016a, Balchin 2018, Spillman 2017, Roh 2015, Roh 2016b, Knowlton 2018]; CCT ATPase [Willison 2018]; CCT/TRiC [Willison 2018]; eukaryotic chaperonin [Willison 2018]; TCP-1 [Willison 2018, Spillman 2017]; CCT/TRiC complex [Araki 2016]; chaperonin containing TCP1 [Roh 2016a]; cytosolic chaperonin TRiC [Roh 2016a]; T-complex polypeptide-1 ring complex [Roh 2016a]; TRiC/CCT [Roh 2016a, Roh 2015]; eukaryotic chaperone complex [Balchin 2018]; TriC [Balchin 2018, Gestaut 2019, Spillman 2017, Roh 2016b]; chaperonin TRiC/CCT [Gestaut 2019]; chaperonin TRiC [Spillman 2017]; HsTRiC [Spillman 2017]; T-complex protein 1 [Spillman 2017]; T-complex protein 1 ring complex [Spillman 2017]; CCT2 [Guest 2015]; TCP1 [Guest 2015]; TRiC chaperonin complex [Guest 2015]; T-complex protein-1 ring complex [Roh 2015]; type II chaperonin [Roh 2015]; eukaryotic chaperonin TRiC [Knowlton 2018]; TRiC chaperonin [Knowlton 2018]
Protein in Methanococcus maripaludis: hsp60 (Q877G8) [Skjaerven 2015]; studied in [Lopez 2015]; hsp60 (Q877G8) (i.e. Methanococcus deltae) [Shah 2016]

References:
[Skjaerven 2015] Skjaerven, L.; Cuellar, J.; Martinez, A.; Valpuesta, J.M. Dynamics, flexibility, and allostery in molecular chaperonins (2015), FEBS Lett., 589, 2522-2532.
[Lopez 2015] Lopez, T.; Dalton, K.; Frydman, J. The mechanism and function of group II chaperonins (2015), J. Mol. Biol., 427, 2919-2930.
[Willison 2018] Willison, K.R. The structure and evolution of eukaryotic chaperonin-containing TCP-1 and its mechanism that folds actin into a protein spring (2018), Biochem. J., 475, 3009-3034 .
[Araki 2016] Araki, K.; Suenaga, A.; Kusano, H.; Tanaka, R.; Hatta, T.; Natsume, T.; Fukui, K. Functional profiling of asymmetrically-organized human CCT/TRiC chaperonin (2016), Biochem. Biophys. Res. Commun., 481, 232-238 .
[Roh 2016a] Roh, S.H.; Kasembeli, M.M.; Galaz-Montoya, J.G.; Chiu, W.; Tweardy, D.J. Chaperonin TRiC/CCT recognizes fusion oncoprotein AML1-ETO through subunit-specific interactions (2016), Biophys. J., 110, 2377-2385 .
[Balchin 2018] Balchin, D.; Milicic, G.; Strauss, M.; Hayer-Hartl, M.; Hartl, F.U. Pathway of actin folding directed by the eukaryotic chaperonin TRiC (2018), Cell, 174, 1507-1521.e16 .
[Gestaut 2019] Gestaut, D.; Roh, S.H.; Ma, B.; Pintilie, G.; Joachimiak, L.A.; Leitner, A.; Walzthoeni, T.; Aebersold, R.; Chiu, W.; Frydman, J. The chaperonin TRiC/CCT associates with prefoldin through a conserved electrostatic interface essential for cellular proteostasis (2019), Cell, 177, 751-765.e15 .
[Spillman 2017] Spillman, N.J.; Beck, J.R.; Ganesan, S.M.; Niles, J.C.; Goldberg, D.E. The chaperonin TRiC forms an oligomeric complex in the malaria parasite cytosol (2017), Cell. Microbiol., 19, e12719 .
[Guest 2015] Guest, S.T.; Kratche, Z.R.; Bollig-Fischer, A.; Haddad, R.; Ethier, S.P. Two members of the TRiC chaperonin complex, CCT2 and TCP1 are essential for survival of breast cancer cells and are linked to driving oncogenes (2015), Exp. Cell Res., 332, 223-235 .
[Roh 2015] Roh, S.H.; Kasembeli, M.; Bakthavatsalam, D.; Chiu, W.; Tweardy, D.J. Contribution of the type II chaperonin, TRiC/CCT, to oncogenesis (2015), Int. J. Mol. Sci., 16, 26706-26720 .
[Shah 2016] Shah, R.; Large, A.T.; Ursinus, A.; Lin, B.; Gowrinathan, P.; Martin, J.; Lund, P.A. Replacement of GroEL in Escherichia coli by the group II chaperonin from the archaeon Methanococcus maripaludis (2016), J. Bacteriol., 198, 2692-2700 .
[Roh 2016b] Roh, S.H.; Kasembeli, M.; Galaz-Montoya, J.G.; Trnka, M.; Lau, W.C.; Burlingame, A.; Chiu, W.; Tweardy, D.J. Chaperonin TRiC/CCT modulates the folding and activity of leukemogenic fusion oncoprotein AML1-ETO (2016), J. Biol. Chem., 291, 4732-4741 .
[Knowlton 2018] Knowlton, J.J.; Fernandez de Castro, I.; Ashbrook, A.W.; Gestaut, D.R.; Zamora, P.F.; Bauer, J.A.; Forrest, J.C.; Frydman, J.; Risco, C.; Dermody, T.S. The TRiC chaperonin controls reovirus replication through outer-capsid folding (2018), Nat. Microbiol., 3, 481-493 .